Reactive Oxygen Species
Danio rerio, Comparative Toxicogenomics Database, MeSH D017382

Effects on cell and tissue processes:
- [Carbamazepine affects cellular response to oxidative stress] which affects the abundance of Reactive Oxygen Species, in Liver (PMID 38445754)
- [2-amino-3-methylimidazo(4,5-f)quinoline results in increased detection of oxidative stress] which results in increased abundance of Reactive Oxygen Species, in Liver (PMID 34563632)
- [alpha-Chlorohydrin results in increased detection of oxidative stress] which results in increased abundance of Reactive Oxygen Species, in Embryo, Nonmammalian (PMID 39648561)
- [apatinib results in increased detection of oxidative stress] which results in increased abundance of Reactive Oxygen Species, in Embryo, Nonmammalian (PMID 37551640)
- [Benomyl results in increased detection of oxidative stress] which results in increased abundance of Reactive Oxygen Species, in Embryo, Nonmammalian (PMID 36471152)
- [bifenthrin affects detection of oxidative stress] which results in increased abundance of Reactive Oxygen Species, in Embryo, Nonmammalian (PMID 34979316)
- bifenthrin affects the reaction [[tebuconazole affects detection of oxidative stress] which results in increased abundance of Reactive Oxygen Species], in Embryo, Nonmammalian (PMID 34979316)
- [Cadmium results in increased detection of oxidative stress] which results in increased abundance of Reactive Oxygen Species, in Brain (PMID 27642707)
- [Cadmium results in increased detection of oxidative stress] which results in increased abundance of Reactive Oxygen Species, in Liver (PMID 27642707)
- [cyhalofop-butyl results in increased detection of oxidative stress] which results in increased abundance of Reactive Oxygen Species, in Embryo, Nonmammalian, Heart (PMID 39929341)
- [ethyl 5-(4,6-dimethoxypyrimidin-2-ylcarbamoylsulfamoyl)-1-methylpyrazole-4-carboxylate results in increased detection of oxidative stress] which results in increased abundance of Reactive Oxygen Species, in Embryo, Nonmammalian (PMID 36195270)
- [Malathion results in increased detection of oxidative stress] which results in increased abundance of Reactive Oxygen Species, in Liver (PMID 36345843)
- [Okadaic Acid results in increased detection of oxidative stress] which results in increased abundance of Reactive Oxygen Species, in Embryo, Nonmammalian (PMID 35577138)
- [Oxytetracycline results in increased detection of oxidative stress] which results in increased abundance of Reactive Oxygen Species, in Liver (PMID 37027337)
- [pendimethalin results in increased detection of oxidative stress] which results in increased abundance of Reactive Oxygen Species, in Embryo, Nonmammalian (PMID 34280841)
- [Polystyrenes results in increased abundance of Microplastics analog] promotes the reaction [[[sodium arsenite results in increased abundance of Arsenic] which results in increased detection of oxidative stress] which results in increased abundance of Reactive Oxygen Species], in Intestines (PMID 38135083)
- [[Polystyrenes results in increased abundance of Microplastics analog] which results in increased detection of oxidative stress] which results in increased abundance of Reactive Oxygen Species, in Intestines (PMID 38135083)
- [retinol palmitate results in increased abundance of Vitamin A] inhibits the reaction [[Valproic Acid results in increased detection of oxidative stress] which results in increased abundance of Reactive Oxygen Species] (PMID 38191030)
- [sodium arsenite results in increased abundance of Arsenic] promotes the reaction [[[Polystyrenes results in increased abundance of Microplastics analog] which results in increased detection of oxidative stress] which results in increased abundance of Reactive Oxygen Species], in Intestines (PMID 38135083)
- [[sodium arsenite results in increased abundance of Arsenic] which results in increased detection of oxidative stress] which results in increased abundance of Reactive Oxygen Species, in Intestines (PMID 38135083)
- [tebuconazole affects detection of oxidative stress] which results in increased abundance of Reactive Oxygen Species, in Embryo, Nonmammalian (PMID 34979316)
- [Valproic Acid results in increased detection of oxidative stress] which results in increased abundance of Reactive Oxygen Species (PMID 38191030)
- Vitamin B 12 inhibits the reaction [[Malathion results in increased detection of oxidative stress] which results in increased abundance of Reactive Oxygen Species], in Liver (PMID 36345843)
- 2-methyl-2H-pyrazole-3-carboxylic acid (2-methyl-4-o-tolylazophenyl)amide inhibits the reaction [[N-(1,3-dimethylbutyl)-N'-phenyl-p-phenylenediamine quinone results in increased positive regulation of reactive oxygen species biosynthetic process] which results in increased abundance of Reactive Oxygen Species], in Embryo, Nonmammalian, Heart (PMID 38311157)
- [acetochlor results in increased positive regulation of reactive oxygen species biosynthetic process] which results in increased abundance of Reactive Oxygen Species, in Embryo, Nonmammalian (PMID 39240656)
- Acetylcysteine inhibits the reaction [[N-(1,3-dimethylbutyl)-N'-phenyl-p-phenylenediamine quinone results in increased positive regulation of reactive oxygen species biosynthetic process] which results in increased abundance of Reactive Oxygen Species], in Embryo, Nonmammalian, Heart (PMID 38311157)
- AHR2 affects the reaction [[N-(1,3-dimethylbutyl)-N'-phenyl-p-phenylenediamine quinone results in increased positive regulation of reactive oxygen species biosynthetic process] which results in increased abundance of Reactive Oxygen Species], in Embryo, Nonmammalian, Heart (PMID 38311157)
- [N-(1,3-dimethylbutyl)-N'-phenyl-p-phenylenediamine quinone results in increased positive regulation of reactive oxygen species biosynthetic process] which results in increased abundance of Reactive Oxygen Species, in Embryo, Nonmammalian, Heart (PMID 38311157)
- [UV328 results in increased positive regulation of reactive oxygen species biosynthetic process] which results in increased abundance of Reactive Oxygen Species, in Embryo, Nonmammalian (PMID 39884018)
- [[lead nitrate results in increased abundance of Lead] which results in increased reactive oxygen species biosynthetic process] which results in increased abundance of Reactive Oxygen Species, in Fibroblasts, Cell Line (PMID 31617658)
- [Polystyrenes results in increased reactive oxygen species biosynthetic process] which results in increased abundance of Reactive Oxygen Species, in Brain (PMID 31862285)
- [[Silver Nitrate results in increased abundance of Silver] which results in increased reactive oxygen species biosynthetic process] which results in increased abundance of Reactive Oxygen Species, in Fibroblasts, Cell Line (PMID 31617658)
- [1-Methyl-4-phenyl-1,2,3,6-tetrahydropyridine affects reactive oxygen species metabolic process] which results in increased abundance of Reactive Oxygen Species, in Embryo, Nonmammalian, Intracellular Space (PMID 32147576)
- 2-amino-4-(3,4-(methylenedioxy)benzylamino)-6-(3-methoxyphenyl)pyrimidine inhibits the reaction [[dichlorfop-methyl affects reactive oxygen species metabolic process] which results in increased abundance of Reactive Oxygen Species], in Embryo, Nonmammalian, Heart (PMID 31935613)
- 2-amino-4-(3,4-(methylenedioxy)benzylamino)-6-(3-methoxyphenyl)pyrimidine inhibits the reaction [[[oxadiazon co-treated with butachlor] affects reactive oxygen species metabolic process] which results in increased abundance of Reactive Oxygen Species], in Embryo, Nonmammalian (PMID 32504889)
- 2-methyl-2H-pyrazole-3-carboxylic acid (2-methyl-4-o-tolylazophenyl)amide inhibits the reaction [[Benzo(a)pyrene affects reactive oxygen species metabolic process] which results in increased abundance of Reactive Oxygen Species], in Embryo, Nonmammalian, Heart (PMID 34597721)
- 2-methyl-2H-pyrazole-3-carboxylic acid (2-methyl-4-o-tolylazophenyl)amide inhibits the reaction [[Benzo(a)pyrene affects reactive oxygen species metabolic process] which results in increased abundance of Reactive Oxygen Species], in Embryo, Nonmammalian, Heart, Mitochondria (PMID 34597721)
- 3-Pyridinecarboxylic acid, 1,4-dihydro-2,6-dimethyl-5-nitro-4-(2-(trifluoromethyl)phenyl)-, Methyl ester affects the reaction [Calcium inhibits the reaction [[Neomycin results in increased reactive oxygen species metabolic process] which results in increased abundance of Reactive Oxygen Species]], in Embryo, Nonmammalian, Sense Organs, Intracellular Space (PMID 38563869)
- Acetylcysteine inhibits the reaction [[Benzo(a)pyrene affects reactive oxygen species metabolic process] which results in increased abundance of Reactive Oxygen Species], in Embryo, Nonmammalian, Heart (PMID 34597721)
- Acetylcysteine inhibits the reaction [[Benzo(a)pyrene affects reactive oxygen species metabolic process] which results in increased abundance of Reactive Oxygen Species], in Embryo, Nonmammalian, Heart, Mitochondria (PMID 34597721)
- [Alloxan affects reactive oxygen species metabolic process] which results in increased abundance of Reactive Oxygen Species, in Insulin-Secreting Cells (PMID 36089001)
- [[Amoxicillin co-treated with Arsenic Trioxide] results in increased reactive oxygen species metabolic process] which results in increased abundance of Reactive Oxygen Species, in Kidney (PMID 39910692)
- [Amoxicillin results in increased reactive oxygen species metabolic process] which results in increased abundance of Reactive Oxygen Species, in Kidney (PMID 39910692)
- [[Arsenic co-treated with Lead] results in increased reactive oxygen species metabolic process] which results in increased abundance of Reactive Oxygen Species, in Liver (PMID 39988223)
- [Arsenic Trioxide co-treated with Sodium Fluoride] promotes the reaction [[Amoxicillin results in increased reactive oxygen species metabolic process] which results in increased abundance of Reactive Oxygen Species], in Kidney (PMID 39910692)
- [[[Arsenic Trioxide results in increased abundance of Arsenic] co-treated with [Sodium Fluoride results in increased abundance of Fluorides]] affects reactive oxygen species metabolic process] which results in increased abundance of Reactive Oxygen Species, in Hepatocytes, Intracellular Space (PMID 31195325)
- [Arsenic Trioxide results in increased abundance of Arsenic] promotes the reaction [[[potassium chromate(VI) results in increased abundance of Chromium] which results in increased reactive oxygen species metabolic process] which results in increased abundance of Reactive Oxygen Species], in Liver (PMID 38402821)
- [[Arsenic Trioxide results in increased abundance of Arsenic] which affects reactive oxygen species metabolic process] which results in increased abundance of Reactive Oxygen Species, in Hepatocytes, Intracellular Space (PMID 31195325)
- [[Arsenic Trioxide results in increased abundance of Arsenic] which results in increased reactive oxygen species metabolic process] which results in increased abundance of Reactive Oxygen Species, in Liver (PMID 38402821)
- astaxanthine inhibits the reaction [[iprodione affects reactive oxygen species metabolic process] which results in increased abundance of Reactive Oxygen Species], in Embryo, Nonmammalian (PMID 32829219)
- astaxanthine inhibits the reaction [[isavuconazole results in increased reactive oxygen species metabolic process] which results in increased abundance of Reactive Oxygen Species], in Embryo, Nonmammalian (PMID 39396720)
- astaxanthine inhibits the reaction [[lenvatinib affects reactive oxygen species metabolic process] which results in increased abundance of Reactive Oxygen Species], in Liver (PMID 34534561)
- [azo rubin S results in increased reactive oxygen species metabolic process] which results in increased abundance of Reactive Oxygen Species, in Embryo, Nonmammalian (PMID 35146542)
- [Benzo(a)pyrene affects reactive oxygen species metabolic process] which results in increased abundance of Reactive Oxygen Species, in Embryo, Nonmammalian, Heart (PMID 34597721)
- [Benzo(a)pyrene affects reactive oxygen species metabolic process] which results in increased abundance of Reactive Oxygen Species, in Embryo, Nonmammalian, Heart, Mitochondria (PMID 34597721)
- [betulin affects reactive oxygen species metabolic process] which results in increased abundance of Reactive Oxygen Species, in Testis (PMID 33722738)
- [bifenthrin affects reactive oxygen species metabolic process] which results in increased abundance of Reactive Oxygen Species, in Embryo, Nonmammalian, Liver (PMID 31734314)
- [bifenthrin affects reactive oxygen species metabolic process] which results in increased abundance of Reactive Oxygen Species, in Embryo, Nonmammalian, Intestines (PMID 31734314)
- [bifenthrin affects reactive oxygen species metabolic process] which results in increased abundance of Reactive Oxygen Species, in Embryo, Nonmammalian (PMID 30553213)
- [bisphenol A affects reactive oxygen species metabolic process] which results in increased abundance of Reactive Oxygen Species, in Embryo, Nonmammalian, Head (PMID 34679774)
- [bisphenol A affects reactive oxygen species metabolic process] which results in increased abundance of Reactive Oxygen Species, in Liver, Cell Line (PMID 33993092)
- [bisphenol A affects reactive oxygen species metabolic process] which results in increased abundance of Reactive Oxygen Species, in Ovarian Follicle (PMID 33254711)
- [bisphenol AF results in increased reactive oxygen species metabolic process] which results in increased abundance of Reactive Oxygen Species, in Embryo, Nonmammalian (PMID 35723417)
- [bisphenol A results in increased reactive oxygen species metabolic process] which results in increased abundance of Reactive Oxygen Species (PMID 37394128)
- [bisphenol F affects reactive oxygen species metabolic process] which results in increased abundance of Reactive Oxygen Species, in Liver, Cell Line (PMID 33993092)
- [bisphenol S affects reactive oxygen species metabolic process] which results in increased abundance of Reactive Oxygen Species, in Body Regions (PMID 34358928)
- [BPMC affects reactive oxygen species metabolic process] which results in increased abundance of Reactive Oxygen Species, in Embryo, Nonmammalian (PMID 32247646)
- brusatol inhibits the reaction [Rosmarinic Acid inhibits the reaction [[1-Methyl-4-phenyl-1,2,3,6-tetrahydropyridine affects reactive oxygen species metabolic process] which results in increased abundance of Reactive Oxygen Species]], in Embryo, Nonmammalian, Intracellular Space (PMID 32147576)
- [Butylated Hydroxyanisole results in increased reactive oxygen species metabolic process] which results in increased abundance of Reactive Oxygen Species, in Embryo, Nonmammalian (PMID 32909836)
- [butylparaben affects reactive oxygen species metabolic process] which results in increased abundance of Reactive Oxygen Species, in Insulin-Secreting Cells (PMID 37632306)
- [Cadmium results in increased reactive oxygen species metabolic process] which results in increased abundance of Reactive Oxygen Species, in Embryo, Nonmammalian, Intracellular Space (PMID 32045767)
- [Cadmium results in increased reactive oxygen species metabolic process] which results in increased abundance of Reactive Oxygen Species, in Spleen (PMID 28458151)
- Calcitriol inhibits the reaction [[RSL3 compound results in increased reactive oxygen species metabolic process] which results in increased abundance of Reactive Oxygen Species], in Embryo, Nonmammalian (PMID 38081571)
- Calcium inhibits the reaction [[Neomycin results in increased reactive oxygen species metabolic process] which results in increased abundance of Reactive Oxygen Species], in Embryo, Nonmammalian, Sense Organs, Intracellular Space (PMID 38563869)
- [clethodim affects reactive oxygen species metabolic process] which results in increased abundance of Reactive Oxygen Species, in Embryo, Nonmammalian (PMID 30517881)
- [decamethrin affects reactive oxygen species metabolic process] which results in increased abundance of Reactive Oxygen Species, in Embryo, Nonmammalian (PMID 30553213)
- [dichlorfop-methyl affects reactive oxygen species metabolic process] which results in increased abundance of Reactive Oxygen Species, in Embryo, Nonmammalian, Heart (PMID 31935613)
- [dichlorfop-methyl affects reactive oxygen species metabolic process] which results in increased abundance of Reactive Oxygen Species, in Embryo, Nonmammalian, Head (PMID 31935613)
- dieckol inhibits the reaction [[Particulate Matter affects reactive oxygen species metabolic process] which results in increased abundance of Reactive Oxygen Species], in Body Regions (PMID 33164846)
- [[famoxadone co-treated with 2-cyano-N-((ethylamino)carbonyl)-2-(methoxyimino)acetamide] affects reactive oxygen species metabolic process] which results in increased abundance of Reactive Oxygen Species, in Embryo, Nonmammalian (PMID 31931321)
- [fenbuconazole affects reactive oxygen species metabolic process] which results in increased abundance of Reactive Oxygen Species, in Embryo, Nonmammalian (PMID 35218879)
- [fenvalerate affects reactive oxygen species metabolic process] which results in increased abundance of Reactive Oxygen Species, in Embryo, Nonmammalian (PMID 30553213)
- ferrostatin-1 inhibits the reaction [[RSL3 compound results in increased reactive oxygen species metabolic process] which results in increased abundance of Reactive Oxygen Species], in Embryo, Nonmammalian (PMID 38081571)
- [Fluconazole results in increased reactive oxygen species metabolic process] which results in increased abundance of Reactive Oxygen Species, in Embryo, Nonmammalian, Heart (PMID 39828185)
- glimepiride inhibits the reaction [[Alloxan affects reactive oxygen species metabolic process] which results in increased abundance of Reactive Oxygen Species], in Insulin-Secreting Cells (PMID 36089001)
- [Glyphosate affects reactive oxygen species metabolic process] which results in increased abundance of Reactive Oxygen Species, in Brain, Cells (PMID 29935464)
- [haloxyfop-p-methyl affects reactive oxygen species metabolic process] which results in increased abundance of Reactive Oxygen Species, in Embryo, Nonmammalian, Head (PMID 36462742)
- [haloxyfop-p-methyl affects reactive oxygen species metabolic process] which results in increased abundance of Reactive Oxygen Species, in Embryo, Nonmammalian, Heart (PMID 36462742)
- [Hydrogen Peroxide results in increased reactive oxygen species metabolic process] which results in increased abundance of Reactive Oxygen Species, in Embryo, Nonmammalian (PMID 39551113)
- [iprodione affects reactive oxygen species metabolic process] which results in increased abundance of Reactive Oxygen Species, in Embryo, Nonmammalian (PMID 32829219)
- [isavuconazole results in increased reactive oxygen species metabolic process] which results in increased abundance of Reactive Oxygen Species, in Embryo, Nonmammalian (PMID 39396720)
- [lenvatinib affects reactive oxygen species metabolic process] which results in increased abundance of Reactive Oxygen Species, in Liver (PMID 34534561)
- morin inhibits the reaction [[butylparaben affects reactive oxygen species metabolic process] which results in increased abundance of Reactive Oxygen Species], in Insulin-Secreting Cells (PMID 37632306)
- [Neomycin results in increased reactive oxygen species metabolic process] which results in increased abundance of Reactive Oxygen Species, in Embryo, Nonmammalian, Sense Organs, Intracellular Space (PMID 38563869)
- nimbin analog inhibits the reaction [[Alloxan affects reactive oxygen species metabolic process] which results in increased abundance of Reactive Oxygen Species], in Insulin-Secreting Cells (PMID 36089001)
- [nonylphenol affects reactive oxygen species metabolic process] which results in increased abundance of Reactive Oxygen Species, in Liver (PMID 34843692)
- [Okadaic Acid affects reactive oxygen species metabolic process] which results in increased abundance of Reactive Oxygen Species, in Embryo, Nonmammalian (PMID 35577138)
- [[oxadiazon co-treated with butachlor] affects reactive oxygen species metabolic process] which results in increased abundance of Reactive Oxygen Species, in Embryo, Nonmammalian (PMID 32504889)
- [Particulate Matter affects reactive oxygen species metabolic process] which results in increased abundance of Reactive Oxygen Species, in Body Regions (PMID 33164846)
- [perfluorotetradecanoic acid affects reactive oxygen species metabolic process] which results in decreased abundance of Reactive Oxygen Species, in Embryo, Nonmammalian (PMID 36548609)
- [Permethrin affects reactive oxygen species metabolic process] which results in increased abundance of Reactive Oxygen Species, in Embryo, Nonmammalian (PMID 30553213)
- [Polystyrenes affects reactive oxygen species metabolic process] which results in increased abundance of Reactive Oxygen Species, in Gills (PMID 34126101)
- [potassium chromate(VI) results in increased abundance of Chromium] promotes the reaction [[[Arsenic Trioxide results in increased abundance of Arsenic] which results in increased reactive oxygen species metabolic process] which results in increased abundance of Reactive Oxygen Species], in Liver (PMID 38402821)
- [[potassium chromate(VI) results in increased abundance of Chromium] which results in increased reactive oxygen species metabolic process] which results in increased abundance of Reactive Oxygen Species, in Liver (PMID 38402821)
- [Prometryne affects reactive oxygen species metabolic process] which results in increased abundance of Reactive Oxygen Species, in Embryo, Nonmammalian (PMID 36272374)
- [Propofol results in increased reactive oxygen species metabolic process] which results in increased abundance of Reactive Oxygen Species, in Embryo, Nonmammalian (PMID 39647675)
- [pyrachlostrobin affects reactive oxygen species metabolic process] which results in increased abundance of Reactive Oxygen Species, in Embryo, Nonmammalian (PMID 33548355)
- [pyrimethanil affects reactive oxygen species metabolic process] which results in increased abundance of Reactive Oxygen Species, in Embryo, Nonmammalian (PMID 32388256)
- Quercetin inhibits the reaction [[Thioacetamide affects reactive oxygen species metabolic process] which results in increased abundance of Reactive Oxygen Species], in Body Regions (PMID 34227734)
- Resveratrol inhibits the reaction [[Benzo(a)pyrene affects reactive oxygen species metabolic process] which results in increased abundance of Reactive Oxygen Species], in Embryo, Nonmammalian, Heart (PMID 34597721)
- Resveratrol inhibits the reaction [[Benzo(a)pyrene affects reactive oxygen species metabolic process] which results in increased abundance of Reactive Oxygen Species], in Embryo, Nonmammalian, Heart, Mitochondria (PMID 34597721)
- Resveratrol inhibits the reaction [[Trichloroethylene affects reactive oxygen species metabolic process] which results in increased abundance of Reactive Oxygen Species], in Embryo, Nonmammalian, Heart (PMID 33524428)
- rhapontigenin inhibits the reaction [[Benzo(a)pyrene affects reactive oxygen species metabolic process] which results in increased abundance of Reactive Oxygen Species], in Embryo, Nonmammalian, Heart (PMID 34597721)
- Rosmarinic Acid inhibits the reaction [[1-Methyl-4-phenyl-1,2,3,6-tetrahydropyridine affects reactive oxygen species metabolic process] which results in increased abundance of Reactive Oxygen Species], in Embryo, Nonmammalian, Intracellular Space (PMID 32147576)
- [RSL3 compound results in increased reactive oxygen species metabolic process] which results in increased abundance of Reactive Oxygen Species, in Embryo, Nonmammalian (PMID 38081571)
- [sanguinarine affects reactive oxygen species metabolic process] which results in increased abundance of Reactive Oxygen Species, in Embryo, Nonmammalian (PMID 34252508)
- [Smoke results in increased reactive oxygen species metabolic process] which results in increased abundance of Reactive Oxygen Species, in Embryo, Nonmammalian (PMID 39461675)
- [[sodium arsenite results in increased abundance of Arsenic] which affects reactive oxygen species metabolic process] which results in increased abundance of Reactive Oxygen Species, in Embryo, Nonmammalian, Intracellular Space (PMID 33147493)
- Sodium Fluoride promotes the reaction [[Amoxicillin results in increased reactive oxygen species metabolic process] which results in increased abundance of Reactive Oxygen Species], in Kidney (PMID 39910692)
- [[Sodium Fluoride results in increased abundance of Fluorides] which affects reactive oxygen species metabolic process] which results in increased abundance of Reactive Oxygen Species, in Hepatocytes, Intracellular Space (PMID 31195325)
- [spinetoram affects reactive oxygen species metabolic process] which results in increased abundance of Reactive Oxygen Species, in Embryo, Nonmammalian (PMID 31786342)
- tannic acid inhibits the reaction [[Hydrogen Peroxide results in increased reactive oxygen species metabolic process] which results in increased abundance of Reactive Oxygen Species], in Embryo, Nonmammalian (PMID 39551113)
- [Thioacetamide affects reactive oxygen species metabolic process] which results in increased abundance of Reactive Oxygen Species, in Body Regions (PMID 34227734)
- [tiafenacil affects reactive oxygen species metabolic process] which results in increased abundance of Reactive Oxygen Species, in Embryo, Nonmammalian (PMID 36828158)
- [[tributyl phosphate affects response to wounding] which affects reactive oxygen species metabolic process] which results in decreased abundance of Reactive Oxygen Species, in Embryo, Nonmammalian, Animal Fins (PMID 35690110)
- [tricaine affects reactive oxygen species metabolic process] which results in decreased abundance of Reactive Oxygen Species, in Embryo, Nonmammalian (PMID 33370555)
- [Trichloroethylene affects reactive oxygen species metabolic process] which results in increased abundance of Reactive Oxygen Species, in Embryo, Nonmammalian, Heart (PMID 33524428)
- [trifloxystrobin affects reactive oxygen species metabolic process] which results in increased abundance of Reactive Oxygen Species, in Embryo, Nonmammalian (PMID 33548355)
- [Urethane affects reactive oxygen species metabolic process] which results in increased abundance of Reactive Oxygen Species, in Embryo, Nonmammalian (PMID 34606945)
- Verapamil promotes the reaction [Calcium inhibits the reaction [[Neomycin results in increased reactive oxygen species metabolic process] which results in increased abundance of Reactive Oxygen Species]], in Embryo, Nonmammalian, Sense Organs, Intracellular Space (PMID 38563869)
- ammonium 2,3,3,3-tetrafluoro-2-(heptafluoropropoxy)-propanoate inhibits the reaction [[Tetradecanoylphorbol Acetate results in increased respiratory burst] which results in increased abundance of Reactive Oxygen Species], in Embryo, Nonmammalian (PMID 36788734)
- perfluorohexanoic acid inhibits the reaction [[Tetradecanoylphorbol Acetate results in increased respiratory burst] which results in increased abundance of Reactive Oxygen Species], in Embryo, Nonmammalian (PMID 36788734)
